KCNN3: innate immunity interactions
Curated in InnateDB. Organism: Homo sapiens.

- APP interacts with KCNN3 (physical association). protein array, PMID 21832049